Relations of Homo sapiens SLC8A1-AS1 in Comparative Toxicogenomics Database, through Pathway Commons

SLC8A1-AS1 is affected by diuron [PMID 35967413].